Module: RNA polymerase II, eukaryotes
KEGG module M00180
Type: Structural complex Pathway ko03020 ko05016 Brite ko03021 ko03400 Reference module
This entry has been withdrawn from the current release.

## Required orthologs, block by block
Step 1: complex of DNA-directed RNA polymerase II subunit RPB1 (RPB1, POLR2A, K03006) + DNA-directed RNA polymerase II subunit RPB2 (RPB2, POLR2B, K03010) + DNA-directed RNA polymerase II subunit RPB3 (RPB3, POLR2C, K03011) + DNA-directed RNA polymerase II subunit RPB11 (RPB11, POLR2J, K03008) + DNA-directed RNA polymerase II subunit RPB4 (RPB4, POLR2D, K03012) + DNA-directed RNA polymerase II subunit RPB7 (RPB7, POLR2G, K03015) + DNA-directed RNA polymerase II subunit RPB9 (RPB9, POLR2I, K03017) + DNA-directed RNA polymerases I, II, and III subunit RPABC1 (RPABC1, RPB5, K03013) + DNA-directed RNA polymerases I, II, and III subunit RPABC2 (RPABC2, RPB6, K03014) + DNA-directed RNA polymerases I, II, and III subunit RPABC3 (RPABC3, RPB8, K03016) + DNA-directed RNA polymerases I, II, and III subunit RPABC4 (RPABC4, RPB12, K03009) + DNA-directed RNA polymerases I, II, and III subunit RPABC5 (RPABC5, RPB10, K03007) Genes: human POLR2A, POLR2B, POLR2C, POLR2J2, POLR2J, POLR2J3, POLR2D, POLR2G, POLR2I, POLR2E, POLR2F, POLR2H, POLR2K, POLR2L; budding yeast RPO21, RPB2, RPB3, RPB11, RPB4, RPB7, RPB9, RPB5, RPO26, RPB8, RPC10, RPB10; Arabidopsis NRPB1, NRPB2, NRPE3B, NRPB3, NRPB11, NRPB4, NRPB7, NRPB9A, NRPB9B, RPB5D, NRPB5, RPB5E, NRPE5, RPB5C, NRPB6B, NRPB6A, NRPB8A, NRPB8B, AT1G53690, NRPB12, NRPB10, AT1G61700.

## Logical definition
K03006+K03010+K03011+K03008+K03012+K03015+K03017+K03013+K03014+K03016+K03009+K03007
